GOSR2: innate immunity interactions
Curated in InnateDB. Organism: Homo sapiens.

- APP physically associates with GOSR2 (physical association). protein array, PMID 21832049